MNXR157621: Galactolipid galactosyltransferase(20:5(5Z,8Z,11Z,14Z,17Z)/16:3(6Z,9Z,12Z))

Reaction: Digalactosyl-diacylglycerol(20:5(5Z,8Z,11Z,14Z,17Z)/16:3(6Z,9Z,12Z)) + 1,2-Diacyl-sn-glycerol (1-(9Z)-octadecenoyl,2-(9Z)-hexadecenoyl, 18:1(9Z)/16:1(9Z)) = 1,2-Diacyl-3-O-galactosyl-sn-glycerol(20:5(5Z,8Z,11Z,14Z,17Z)/16:3(6Z,9Z,12Z)) + Monogalactosyldiacylglycerol (1-(9Z)-octadecenoyl,2-(9Z)-hexadecenoyl, 18:1(9Z)/16:1(9Z))
Not balanced or not checked.
Compounds:
- Digalactosyl-diacylglycerol(20:5(5Z,8Z,11Z,14Z,17Z)/16:3(6Z,9Z,12Z)) (MNXM1092847; biggM:dgdg205n3163n4)
- 1,2-Diacyl-sn-glycerol (1-(9Z)-octadecenoyl,2-(9Z)-hexadecenoyl, 18:1(9Z)/16:1(9Z)) (MNXM147343; biggM:12dgr1819Z1619Z)
- 1,2-Diacyl-3-O-galactosyl-sn-glycerol(20:5(5Z,8Z,11Z,14Z,17Z)/16:3(6Z,9Z,12Z)) (MNXM1093380; biggM:mgdg205n3163n4)
- Monogalactosyldiacylglycerol (1-(9Z)-octadecenoyl,2-(9Z)-hexadecenoyl, 18:1(9Z)/16:1(9Z)) (MNXM147159; biggM:mgdg1819Z1619Z)

The same reaction in each source database:
- BiGG GGGT_EPA_HDTE_6_h (Galactolipid galactosyltransferase(20:5(5Z,8Z,11Z,14Z,17Z)/16:3(6Z,9Z,12Z))): 1,2-Diacyl-sn-glycerol (1-(9Z)-octadecenoyl,2-(9Z)-hexadecenoyl, 18:1(9Z)/16:1(9Z)) + Digalactosyl-diacylglycerol(20:5(5Z,8Z,11Z,14Z,17Z)/16:3(6Z,9Z,12Z)) = Monogalactosyldiacylglycerol (1-(9Z)-octadecenoyl,2-(9Z)-hexadecenoyl, 18:1(9Z)/16:1(9Z)) + 1,2-Diacyl-3-O-galactosyl-sn-glycerol(20:5(5Z,8Z,11Z,14Z,17Z)/16:3(6Z,9Z,12Z))
